An enzyme

Reaction:
- UDP-alpha-D-sulfoquinovopyranose + H2O = UDP-alpha-D-glucose + sulfite

Reactions in KEGG:
- UDP-glucose + Sulfite <=> UDP-6-sulfoquinovose + H2O (R05775)

Substrates:
- UDP-alpha-D-sulfoquinovopyranose; H2O

Products:
- UDP-alpha-D-glucose; sulfite

Pathways:
- Amino sugar and nucleotide sugar metabolism (map00520)
- Glycerolipid metabolism (map00561)
- Metabolic pathways (map01100)

The enzyme described above: UDP-sulfoquinovose synthase
EC 3.13.1.1
Class: Hydrolases > Acting on carbon-sulfur bonds > Acting on carbon-sulfur bonds
Systematic name: UDP-6-sulfo-6-deoxy-alpha-D-glucose sulfohydrolase
Also called: sulfite:UDP-glucose sulfotransferase; UDPsulfoquinovose synthase; UDP-6-sulfo-6-deoxyglucose sulfohydrolase

Comment:
- Requires NAD+, which appears to oxidize UDP-alpha-D-glucose to UDP-4-dehydroglucose, which dehydrates to UDP-4-dehydro-6-deoxygluc-5-enose, to which sulfite is added. The reaction is completed when the substrate is rehydrogenated at C-4. The enzyme from Arabidopsis thaliana is specific for UDP-Glc and sulfite.

Orthologs:
- UDP-sulfoquinovose synthase (SQD1, sqdB, K06118): Arabidopsis SQD1

History:
- EC 3.13.1.1 created 2001, modified 2010

References:
- Essigmann B et al. Phosphate availability affects the thylakoid lipid composition and the expression of SQD1, a gene required for sulfolipid biosynthesis in Arabidopsis thaliana. Proc Natl Acad Sci U S A 95:1950-5 (1998) PMID:9465123
- Essigmann B et al. Prediction of the active-site structure and NAD(+) binding in SQD1, a protein essential for sulfolipid biosynthesis in Arabidopsis. Arch Biochem Biophys 369:30-41 (1999) PMID:10462438
- Mulichak AM et al. Crystal structure of SQD1, an enzyme involved in the biosynthesis of the plant sulfolipid headgroup donor UDP-sulfoquinovose. Proc Natl Acad Sci U S A 96:13097-102 (1999) PMID:10557279
- Sanda S et al. Recombinant Arabidopsis SQD1 converts udp-glucose and sulfite to the sulfolipid head group precursor UDP-sulfoquinovose in vitro. J Biol Chem 276:3941-6 (2001) PMID:11073956
